Organism: Nitrobacter hamburgensis (strain DSM 10229 / NCIMB 13809 / X14)

Sub-pathway: XMP from xanthine
Step 1 of 1: Xanthine-guanine phosphoribosyltransferase, gene gpt (Nham_2590), UniProt Q1QK75, EC 2.4.2.-, 2.4.2.22
  guanine + 5-phospho-alpha-D-ribose 1-diphosphate => GMP + diphosphate [RHEA:25424]
  xanthine + 5-phospho-alpha-D-ribose 1-diphosphate => XMP + diphosphate [RHEA:10800]
  hypoxanthine + 5-phospho-alpha-D-ribose 1-diphosphate => IMP + diphosphate [RHEA:17973]
  Cofactors: Mg(2+)
  Location: Cell inner membrane; Peripheral membrane protein
  Evidence for the pathway: by sequence model

Pathway: XMP biosynthesis via salvage pathway (purine metabolism) in Nitrobacter hamburgensis (strain DSM 10229 / NCIMB 13809 / X14).
